Nitrofurantoin (cpd19075) in ModelSEED biochemistry

formula C8H6N4O5, charge 0, mass 238.0; SMILES O=c1[nH]c(O)cn1/N=C/c1ccc([N+](=O)[O-])o1; InChIKey ZSPWEUZMDXEYMX-YCRREMRBSA-N

KEGG C07268; MetaCyc CPD0-2694

Formed in:
- Nitrofurantoin [inside] <=> Nitrofurantoin [outside] (rxn39180)
Consumed in:
- 2 NADPH + 2 H+ + Nitrofurantoin => H2O + 2 NADP + 1-[(E)-{[5-(hydroxyamino)furan-2-yl]methylidene}amino]imidazolidine-2,4-dione (rxn60015)